MNXR187549: reaction in the MetaNetX namespace

Reaction: Pre-tRNA-5-prime-half-molecules-2P + ATP + p-his-tRNAS = diphosphate + AMP + 2-phospho-ligated-tRNA
Mass and charge balanced.
Compounds:
- Pre-tRNA-5-prime-half-molecules-2P (MNXM1091438; seedM:cpd36797), C5H7O10P2*2, charge -3, SMILES [*]OP(=O)([O-])OC[C@H]1O[C@@H]([*])[C@H](OP(=O)([O-])[O-])[C@@H]1O
- ATP (MNXM3; chebi:30616), C10H12N5O13P3, charge -4, SMILES NC1=NC=NC2=C1N=CN2[C@@H]1O[C@H](COP(=O)([O-])OP(=O)([O-])OP(=O)([O-])[O-])[C@@H](O)[C@H]1O
- p-his-tRNAS (MNXM727581; seedM:cpd28526), C5H7O10P2*2, charge -3, SMILES [*]OP(=O)([O-])O[C@H]1[C@@H](O)[C@H]([*])O[C@@H]1COP(=O)([O-])[O-]
- diphosphate (MNXM11; chebi:33019), HO7P2, charge -3, SMILES [H]OP(=O)([O-])OP(=O)([O-])[O-]
- AMP (MNXM728294; chebi:456215), C10H12N5O7P, charge -2, SMILES NC1=NC=NC2=C1N=CN2[C@@H]1O[C@H](COP(=O)([O-])[O-])[C@@H](O)[C@H]1O
- 2-phospho-ligated-tRNA (MNXM730778; seedM:cpd21917), C10H13O19P4*4, charge -5, SMILES [*]OP(=O)([O-])OC[C@H]1O[C@@H]([*])[C@H](OP(=O)([O-])[O-])[C@@H]1OP(=O)([O-])OC[C@H]1O[C@@H]([*])[C@H](O)[C@@H]1OP(=O)([O-])O[*]

The same reaction in each source database:
- ModelSEED rxn47622: ATP + p-his-tRNAS + Pre-tRNA-5-prime-half-molecules-2P = PPi + AMP + H+ + 2-phospho-ligated-tRNA
